Candidate Homo sapiens genes, from OCR of the figure and alias matching: NCF1, CYBA, CYBB, RAC1

Caption: The proposed pathway of VPO1 mediation of ox-LDL-induced endothelial cell apoptosis. Ox-LDL up-regulates the expression of NADPH oxidase subunit gp91phox and consequently increases intracellular ROS production and VPO1 expression as well as HOCl production. There is a positive feedback loop between VPO1/HOCl and the NADPH oxidase/ROS pathway, which in turn activates the p38 MAPK/caspase-3-dependent signaling pathway to mediate ox-LDL-induced endothelial cell apoptosis.
Paper: Role of VPO1, a newly identified heme-containing peroxidase, in ox-LDL induced endothelial cell apoptosis. Yong-Ping Bai, et al. Free Radic Biol Med. ;51(8):1492-1500. PMC3570029, F6
Pathway figure: The proposed pathway of VPO1 mediation of ox-LDL-induced endothelial cell apoptosis
